Organism: Homo sapiens

Regulation collected from pathway and interaction resources:
MAP3K12 (Mitogen-activated protein kinase kinase kinase 12) acts on [this gene product] [HPRD, PhosphoPoint, SPIKE; PMID 16169070]
TNK2 (Activated CDC42 kinase 1) acts on [this gene product] [HPRD, PhosphoPoint, SPIKE; PMID 16169070]
Signalling regulators without a cited paper, each activates [this gene product]: EIF5B, EIF6 [Wang]
Binding partners, no direction known: DDX56 [HINT, IntAct, SPIKE; PMID 17353931, 33961781]; JUN [HINT, HPRD; PMID 25609649, 7662174]; LPL [HPRD, SPIKE; PMID 16169070]; LYAR [HINT, SPIKE; PMID 17353931, 33961781]; MAGEB2 [HINT, SPIKE; PMID 17353931, 33961781, 17145710]; MDK [HPRD, SPIKE; PMID 16169070, 16713569]; NEDD4 [HPRD, SPIKE; PMID 16169070]; RIBC2 [HPRD, SPIKE; PMID 16169070]; RPL10 [HINT, Wang; PMID 25957688, 26496610, 31160784, 35674491, 36259929, 36909531, 37020024, 37410842, 38383789]; RPL10L [HINT, Wang; PMID 23636399, 25901680, 27665925, 29143818, 31080011, 32268098, 32601485, 32669547, 32680882, 32687489, 33009412, 33479117, 36302773, 37992713, 38227611, 38383785]; RPL14 [HINT, Wang; PMID 23636399, 25901680, 25957688, 27665925, 29143818, 31080011, 31160784, 32268098, 32601485, 32669547, 32680882, 32687489, 33009412, 33479117, 33961781, 35674491, 36259929, 36302773, 36909531, 37020024, 37410842, 37491604, 37992713, 38227611, 38383785, 38383789]; RPL21 [HINT, Wang; PMID 23636399, 25901680, 25957688, 27665925, 29143818, 31080011, 31160784, 32268098, 32601485, 32669547, 32680882, 32687489, 33009412, 33479117, 35674491, 36259929, 36302773, 36909531, 37020024, 37410842, 37491604, 37992713, 38227611, 38383785, 38383789]; RPL36 [HINT, HPRD, SPIKE, Wang; PMID 33961781, 16169070]; RPL4 [IntAct, Wang; PMID 30021884]; RPL6 [HINT, Wang; PMID 38383785]; RPL7 [HINT, Wang; PMID 23636399, 25901680, 25957688, 27665925, 29143818, 31080011, 31160784, 32268098, 32601485, 32669547, 32680882, 32687489, 33009412, 33479117, 35674491, 36259929, 36302773, 36909531, 37020024, 37410842, 37491604, 37992713, 38227611, 38383785, 38383789]; TLE5 [HPRD, SPIKE; PMID 16169070, 16713569]

Intercellular roles and location: intracellular

Target: RPL18A
Identifier: Q02543
Protein name: Large ribosomal subunit protein eL20